Organism: Klebsiella pneumoniae subsp. pneumoniae (strain ATCC 700721 / MGH 78578)

Member: Anhydro-N-acetylmuramic acid kinase, gene anmK (KPN78578_19480), UniProt A6T9Y8, EC 2.7.1.170
  1,6-anhydro-N-acetyl-beta-muramate + ATP + H2O = N-acetyl-D-muramate 6-phosphate + ADP + H(+) [RHEA:24952]
  Function: Catalyzes the specific phosphorylation of 1,6-anhydro-N-acetylmuramic acid (anhMurNAc) with the simultaneous cleavage of the 1,6-anhydro ring, generating MurNAc-6-P. Is required for the utilization of anhMurNAc either imported from the medium or derived from its own cell wall murein, and thus plays a role in cell wall recycling.
  Evidence for the pathway: by sequence model

Pathway: 1,6-anhydro-N-acetylmuramate degradation (amino-sugar metabolism) in Klebsiella pneumoniae subsp. pneumoniae (strain ATCC 700721 / MGH 78578).
